Ortholog: interleukin 20
KEGG ortholog K22667
Symbol: IL20

[Pathways]
* Cytokine-cytokine receptor interaction (map04060)
* Viral protein interaction with cytokine and cytokine receptor (map04061)
* JAK-STAT signaling pathway (map04630)

[Functional classification]
* KEGG Orthology (KO) > Brite Hierarchies > Protein families: signaling and cellular processes > Cytokines and neuropeptides
* Cytokines and neuropeptides > Cytokines > Interleukins

[Genes in model organisms]
* Homo sapiens (human): IL20
* Mus musculus (house mouse): Il20
* Rattus norvegicus (rat): Il20
* Danio rerio (zebrafish): il20

[Cross-references]
* GO: 0045517

[References]
* Blumberg H et al. Interleukin 20: discovery, receptor identification, and role in epidermal function. Cell 104:9-19 (2001) doi:10.1016/S0092-8674(01)00187-8
